HINFP
Organism: Homo sapiens
Identifier: Q9BQA5
Protein name: Histone H4 transcription factor

Regulation collected from pathway and interaction resources:
NPAT (Protein NPAT) activates HINFP [BioGRID, HINT, Lit-BM-17, SPIKE; PMID 14585971, 15988025, 22288532, 17974976, 18850719]
CREBBP (Histone lysine acetyltransferase CREBBP) induces transcription of HINFP [TRRUST; PMID 17826007]
E2F1 (Transcription factor E2F1) represses transcription of HINFP [ExTRI, GEREDB, NTNU.Curated; PMID 17826007]
EP300 (Histone acetyltransferase p300) induces transcription of HINFP [TRRUST; PMID 17826007]
FOXP3 (Forkhead box protein P3) regulates transcription of HINFP [HTRIdb; PMID 20554955]
Binding partners, no direction known: MBD2 [HPRD, Lit-BM-17, SPIKE; PMID 11553631]; TRAF2 [HPRD, SPIKE; PMID 16189514, 17145710]

Intercellular roles and location: intracellular